AWAT2, acyl-CoA wax alcohol acyltransferase 2 (Homo sapiens)
============================================================

Lipid-related gene in the LIPID MAPS Proteome Database (LMP004644). Gene ID 158835. UniProt Q6E213.

Synonyms: ARAT; DC4; DGAT2L4; MFAT; WS
Alternate names: acyl-CoA wax alcohol acyltransferase 2; retinol O-fatty-acyltransferase; multifunctional O-acyltransferase; acyl-CoA retinol O-fatty-acyltransferase; diacylglycerol O-acyltransferase candidate 4; long-chain-alcohol O-fatty-acyltransferase 2; diacylglycerol O-acyltransferase 2-like protein 4
Map Location: Xq13.1
EC Number: 2.3.1.75
Summary: This gene encodes an enzyme belonging to the diacylglycerol acyltransferase family. This enzyme produces wax esters by the esterification of long chain (or wax) alcohols with acyl-CoA-derived fatty acids. It functions in lipid metabolism in the skin, mostly in undifferentiated peripheral sebocytes. This enzyme may also have acyl-CoA:retinol acyltransferase activities, where it catalyzes the synthesis of diacylglycerols and retinyl esters. [provided by RefSeq, May 2010]
Biophysicochemical Properties: Kinetic parameters: Vmax=1232 pmol/min/mg enzyme with [14C]cetyl-CoA as substrate ;
Catalytic Activity: Acyl-CoA + a long-chain alcohol = CoA + a long-chain ester.
Catalytic Activity: Acyl-CoA + retinol = CoA + retinyl ester.
Function: Acyltransferase that predominantly esterify long chain (wax) alcohols with acyl-CoA-derived fatty acids to produce wax esters. Wax esters are enriched in sebum, suggesting that it plays a central role in lipid metabolism in skin. Has no activity using decyl alcohol and significantly prefers the C16 and C18 alcohols. May also have 2-acylglycerol O-acyltransferase (MGAT) and acyl- CoA
Similarity: Belongs to the diacylglycerol acyltransferase family.
Subcellular Location: Endoplasmic reticulum membrane ; Multi-pass membrane protein .
Tissue Specificity: Abundant in tissues rich in sebaceous glands such as the preputial gland and eyelid. Highly expressed in skin, where it is primarily restricted to undifferentiated peripheral sebocytes. Also expressed at lower level in other tissues except pancreas. {ECO
KEGG pathways: Retinol metabolism; Vitamin digestion and absorption
GO function: long-chain-alcohol O-fatty-acyltransferase activity (IEA); retinol O-fatty-acyltransferase activity (IEA)
GO process: wax biosynthetic process (IEA)
GO component: endoplasmic reticulum membrane (IEA); integral component of membrane (IEA)
Domains: Diacylglycerol acyltransferase